OR5D14: pathway-derived functional interactions
Reactome functional interaction network. Organism: Homo sapiens.

- OR5D14 is functionally linked, without direction, to [same complex, shared input] GNAL, GNB1, GNG13.